One subsystem of Taffi2014 - Extension of metabolic reconstruction of Pseudomonas putida KT2440 with aerobic pathway of PCBs degradation (BioModels MODEL1407250000), a genome-scale metabolic model of Pseudomonas putida: 8 reactions and 8 genes.

reaction | equation | compartment | EC | gene rule | PMID
Erythrose 4-phosphate dehydrogenase | D-Erythrose 4-phosphate + H2O + NAD+ <=> 4-Phospho-D-erythronate + 2 H+ + NADH | cytoplasm | 1.2.1.72 | PP_4964 | 12534463
Erythronate 4-phosphate (4per) dehydrogenase | 4-Phospho-D-erythronate + NAD+ <=> H+ + NADH + 2-Oxo-3-hydroxy-4-phosphobutanoate | cytoplasm | 1.1.1.290 | PP_2117 | 12534463
O-Phospho-4-hydroxy-L-threonine:2-oxoglutarate aminotransferase | L-Glutamate + 2-Oxo-3-hydroxy-4-phosphobutanoate <=> 2-Oxoglutarate + O-Phospho-4-hydroxy-L-threonine | cytoplasm | 2.6.1.52 | PP_1768 | 12534463
4-Hydroxy-L-threonine synthase | H2O + O-Phospho-4-hydroxy-L-threonine => 4-Hydroxy-L-threonine + Phosphate | cytoplasm | 4.2.3, 4.2.3.1 | PP_1471 | 12534463
Pyridoxine 5'-phosphate synthase | 1-deoxy-D-xylulose 5-phosphate + NAD+ + O-Phospho-4-hydroxy-L-threonine => CO2 + 2 H2O + H+ + NADH + Pyridoxine 5'-phosphate + Phosphate | cytoplasm | - | PP_1436 and PP_0402 | 12534463
pyridoxine 5'-phosphate oxidase | O2 + Pyridoxine 5'-phosphate => Hydrogen peroxide + Pyridoxal 5'-phosphate | cytoplasm | 1.4.3.5 | PP_1129 | 12534463
Pyridoxal 5-phosphate phosphatase | H2O + Pyridoxal 5'-phosphate => Phosphate + Pyridoxal | cytoplasm | 3.1.3.74 | PP_5357 | 12534463
Pyridoxine 5-phosphate phosphatase | H2O + Pyridoxine 5'-phosphate => Phosphate + Pyridoxine | cytoplasm | 3.1.3.74 | PP_5357 | 12534463

Subsystem: Vitamin B6 Metabolism